Compound: Neomycin C
KEGG compound C15652

Properties
* Formula: C23H46N6O13
* Exact mass: 614.3123
* Mol weight: 614.64

Reactions
* Neomycin C + 2-Oxoglutarate <=> 6'''-Deamino-6'''-oxoneomycin C + L-Glutamate (R08903, EC 2.6.1.95)
* Neomycin C <=> Neomycin B (R08904, EC 5.1.3.-)

Pathways
* Neomycin, kanamycin and gentamicin biosynthesis (map00524)
* Biosynthesis of secondary metabolites (map01110)

Classification
* Secondary metabolites in pathway maps [br08011.html] > Biosynthetic pathways and modules of secondary metabolites

Comment
* Component of Neomycin

Cross-references
* CAS: 66-86-4
* PubChem: 47204993
* ChEBI: 53634
* J-GLOBAL: J4.457A
